Candidate Homo sapiens genes, from OCR of the figure and alias matching: TREM2, DAP, SYK, PLCG1

Caption: Canonical signaling pathway of TREM2–DAP12 cascade and its functional role. Phosphorylation of tyrosine residues of ITAM in DAP 12 leads to the activation of SYK which results to phosphorylation of endogenous signaling proteins: ERK 1/2, Cb1, and PLCγ1. These proteins translocate to nucleus and initiates the expression of multiple transcription factors which had implications in cell survival, differentiation, and proliferation.
Paper: Untangling the Role of TREM2 in Conjugation with Microglia in Neuronal Dysfunction: A Hypothesis on a Novel Pathway in the Pathophysiology of Alzheimer’s Disease. SK Chand Basha, et al. J Alzheimers Dis. 2023;94(Suppl 1):S319-S333. PMC10473115, F2
Pathway figure: Untangling the Role of TREM2 in Conjugation with Microglia in Neuronal Dysfunction: A Hypothesis on a Novel Pathway in the Pathophysiology of Alzheimer’s Disease
